1-(9Z,12Z-octadecadienoyl)-2-acyl-sn-glycero-3-phosphocholine + 2 Fe(II)-[cytochrome b5] + O2 + 2 H(+) = 1-(9Z,12Z,15Z-octadecatrienoyl)-2-acyl-sn-glycero-3-phosphocholine + 2 Fe(III)-[cytochrome b5] + 2 H2O
Rhea reaction RHEA:66508

Left side:
- 1-(9Z,12Z-octadecadienoyl)-2-acyl-sn-glycero-3-phosphocholine [1-linoleoyl-2-acyl-sn-glycero-3-phosphocholine]: CHEBI:167148; formula C27H49NO8PR, charge 0; SMILES *C(=O)O[C@H](COC(=O)CCCCCCC/C=C\C/C=C\CCCCC)COP(=O)([O-])OCC[N+](C)(C)C
- O2 [dioxygen]: CHEBI:15379; formula O2, charge 0; SMILES O=O
- 2 x Fe(II)-[cytochrome b5]: GENERIC:10438; reactive part Fe(2+) (CHEBI:29033)
- 2 x H(+) [hydron]: CHEBI:15378; formula H, charge 1; SMILES [H+]
Right side:
- 1-(9Z,12Z,15Z-octadecatrienoyl)-2-acyl-sn-glycero-3-phosphocholine [1-α-linolenoyl-2-acyl-sn-glycero-3-phosphocholine]: CHEBI:167147; formula C27H47NO8PR, charge 0; SMILES *C(=O)O[C@H](COC(=O)CCCCCCC/C=C\C/C=C\C/C=C\CC)COP(=O)([O-])OCC[N+](C)(C)C
- 2 x Fe(III)-[cytochrome b5]: GENERIC:10439; reactive part Fe(3+) (CHEBI:29034)
- 2 x H2O [water]: CHEBI:15377; formula H2O, charge 0; SMILES O
Reaction SMILES (left to right): *C(=O)O[C@H](COC(=O)CCCCCCC/C=C\C/C=C\CCCCC)COP(=O)([O-])OCC[N+](C)(C)C.[Fe+2].[Fe+2].O=O.[H+].[H+]>>*C(=O)O[C@H](COC(=O)CCCCCCC/C=C\C/C=C\C/C=C\CC)COP(=O)([O-])OCC[N+](C)(C)C.[Fe+3].[Fe+3].[H]O[H].[H]O[H]
Status: approved, chemically balanced.
Gene Ontology function: GO:0102859 acyl-lipid omega-3 desaturase (cytochrome b5) activity
Specific form of: a (9Z,12Z)-octadecadienoyl-containing glycerolipid + 2 Fe(II)-[cytochrome b5] + O2 + 2 H(+) = (9Z,12Z,15Z)-octadecatrienoyl-containing glycerolipid + 2 Fe(III)-[cytochrome b5] + 2 H2O (RHEA:46404)

Literature: PMID:15538555, PMID:8102138
